menaquinol-4 biosynthesis II

Organisms with evidence: Homo sapiens
Source: MetaCyc
The source copy stores no step order; order and directions below are inferred from shared metabolites.

Reaction steps:
1. phylloquinone + H2O => menadione + phytol (EC 3.7.1.-; RXN-19670)
   no enzyme is linked to this step in the database
2. NADH + menadione + H+ => NAD+ + menadiol (EC 1.6.5.9; NADH-DEHYDROGENASE-QUINONE-RXN)
   enzyme: NADH dehydrogenase (quinone), gene not recorded; cofactors: FMN; inhibited by dicoumarol (competitive)
3. geranylgeranyl diphosphate + menadiol => menaquinol-4 + diphosphate (EC 2.5.1.M22; RXN-19669)
   enzyme: menadiol geranylgeranyltransferase [Homo sapiens], encoded by UBIAD1 (Q9Y5Z9)

Genes (1): UBIAD1

Identifier: PWY-7998
Synonyms: MK-4 biosynthesis; menaquinone-4 biosynthesis
Pathway class: Menaquinol Biosynthesis
Expected taxonomic range: Metazoa
